HYDIN (Homo sapiens): relations recorded in Comparative Toxicogenomics Database
Gene-to-gene relations here were derived automatically, often by joining two papers through a shared chemical. They need not mean that one gene acts on the other.

HYDIN is affected by CGP 52608 [PMID 28238834]; N(alpha)-methyl-L-tryptophan [PMID 31054353]; Resveratrol [PMID 23557933]; aflatoxin B1 [PMID 27153756, 30157460]; benzo[a]pyrene [PMID 27901495]; benzo[e]pyrene [PMID 30157460]; bis(2-ethylhexyl) phthalate [PMID 31163220]; butanal [PMID 26079696]; chlorpyrifos [PMID 16790487]; cisplatin [PMID 27392435]; cyfluthrin [PMID 16790487]; doxorubicin [PMID 29803840]; folic acid [PMID 21867686]; fonofos [PMID 22847954]; methapyrilene [PMID 30157460]; parathion [PMID 22847954]; sodium arsenite [PMID 28589171]; terbufos [PMID 22847954]; valproic acid [PMID 29154799, 29501571].
HYDIN is in a complex with RORA.